MNXR121860: reaction in the MetaNetX namespace

Reaction: gibberellin A12 aldehyde + a reduced flavin + O2 = gibberellin A14 aldehyde + an oxidized flavin + H2O
Not balanced or not checked.
EC numbers: 1.14.14

The same reaction in each source database:
- MetaCyc RXN-6545: gibberellin A12-aldehyde + dioxygen + a reduced [NADPH-hemoprotein reductase] => gibberellin A14-aldehyde + H2O + an oxidized [NADPH-hemoprotein reductase]
